superpathway of pyrimidine ribonucleosides salvage

Organism: Arabidopsis thaliana
Source: AraCyc PMN 17

Reactions in order:
[pyrimidine ribonucleosides salvage II]
1. H+ + H2O + cytidine => uridine + ammonium (EC 3.5.4.5; CYTIDEAM2-RXN)
   enzyme: cytidine deaminase, encoded by AT4G29610, AT4G29620, AT2G19570, AT4G29570, AT4G29600, AT4G29640, AT4G29580, AT4G29630, AT4G29650
2. uridine + H2O => D-ribofuranose + uracil (EC 3.2.2.3; URIDINE-NUCLEOSIDASE-RXN)
   enzyme: uridine nucleosidase, encoded by NSH2 (AT1G05620); located in cytosol; evidence: PMID 21235647. Note: NSH2 appears to act as an inosine-specific purine nucleosidase. Attempts to express it in a heterologous system for enzymatic characterization failed, but, overexpression of the NSH2 gene in Arabidopsis thaliana led to more than a doubling of the inosine hydrolysis activity. No other pyrimidine or purine tested in hydrolysis assays appeared to be used as substrates [PMID 21235647]. Transient over-expression of a GFP-tagged version of NSH2 in onion epidermal cells indicates that this enzyme localizes to the cytoplasm. Transcript expression analyses reveal an increase in NSH2 levels in older leaves suggesting that this protein may play a role in purine catabolic processes during leaf senescence [PMID 21235647].
   enzyme: uridine ribohydrolase, encoded by URH1 (AT2G36310); evidence: PMID 21235647, 19293370. Note: Uridine ribohydrolase, a critical enzyme for uridine degradation, has only been recently cloned from Arabidopsis An in vitro assay with the recombinant protein revealed that uridine is the preferred substrate CITS: [19293370]|.. xanthosine was also somewhat favored with a maximal catalytic activity only about 6-fold lower than for uridine [PMID 21235647]. Inosine was hydrolyzed at a much lower rate, and adenosine was even less effective as a substrate. NSH1/URH1 can also act on methyluridine [PMID 21235647]. Cytidine was not metabolized as a substrate [PMID 19293370]. Arabidopsis NSH1 over-expression mutants have an increased capability to degrade imported uridine. miRNA- repressed mutants had decreased ability to degrade uridine [PMID 19293370].
   enzyme: uridine nucleosidase, encoded by URH1 (AT2G36310); evidence: PMID 21235647, 19293370. Note: Uridine ribohydrolase, a critical enzyme for uridine degradation, has only been recently cloned from Arabidopsis An in vitro assay with the recombinant protein revealed that uridine is the preferred substrate CITS: [19293370]|.. xanthosine was also somewhat favored with a maximal catalytic activity only about 6-fold lower than for uridine [PMID 21235647]. Inosine was hydrolyzed at a much lower rate, and adenosine was even less effective as a substrate. NSH1/URH1 can also act on methyluridine [PMID 21235647]. Cytidine was not metabolized as a substrate [PMID 19293370]. Arabidopsis NSH1 over-expression mutants have an increased capability to degrade imported uridine. miRNA- repressed mutants had decreased ability to degrade uridine [PMID 19293370].
[pyrimidine nucleobases salvage I]
3. 5-phospho-α-D-ribose 1-pyrophosphate + uracil => pyrophosphate + UMP (EC 2.4.2.9; URACIL-PRIBOSYLTRANS-RXN)
   enzyme: uracil phosphoribosyltransferase, encoded by AT3G53900; located in plastid; evidence: PMID 19563437. Note: Six homologous genes are predicted to encode proteins with uracil phosphoribosyltransferase (UPRT) domains in Arabidopsis thaliana. Five of the six genes are very similar to each other, and encode dual-domain proteins, with the N-terminal encoding a uridine kinase. These genes were named UKL1 through UKL5 (for UK-like). The 6th gene, UPP, encodes a mono-domain UPRT protein. Assays performed with all six genes and Escherichia coli mutants lacking the genes pyrF (responsible for the last step of the de novo pyrimidine synthesis pathway), udp (uridine phosphorylase) and upp (UPRT) tested which of these genes could enable the mutant to grow with uracil as the sole pyrimidine sourcere. The results showed clearly that only the UPP gene was able to restore such growth [PMID 19563437]. Furthermore, characterization of T-DNA insertion mutants for the UPP, UKL1, UKL2 and UKL3 genes showed that the disruption of the single UPP gene is sufficient to abolish UPRT function in Arabidopsis thaliana [PMID 19563437]. Thus, it is believed that the UPRT domains of the UKL1-UKL5 genes are inactive, and that UPP is the only active UPRT in Arabidopsis thaliana. Using a translational fusion between the first 125 amino acids of the UPP protein and the green fluorescent protein it was shown that the protein is targeted to plastids [PMID 19563437].
   enzyme: uracil phosphoribosyltransferase, encoded by AT4G26510, AT3G27440
   enzyme: uridine kinase/uracil phosphoribosyltransferase, encoded by AT5G40870; evidence: PMID 17143579. Note: The cDNA encoding a bifunctional enzyme expressing both uridine activity (UK) and uracil phosphoribosyltransferase activity (UPRT) has been identified in Arabidopsis thaliana. The uridine kinase activity was found in the N-terminal region whereas the uracil phosphoribosyltransferase activity was located in the C-terminal region. The molecular function of UK, i.e. catalyzing the formation of uridine 5'-monophosphate (UMP) from uridine and adenine 5'-triphosphate (ATP) and UPRT, i.e. catalyzing the formation of UMP from uracil and phosphoribosyl-alpha-1-pyrophosphate (PRPP), respectively was confirmed in mutants and double mutants of E. coli. These mutants were unable to express UK and/or UPRT activities and therefore unable to use either the uracil compound equivalent 5-fluorouracil (5-FU) or the uridine compound equivalent 5-fluorouridine (5-FD). Wildtype bacteria treated with this compounds show severely retarded growth and this phentotype could be rescued from the unimpaired mutants by transgenic expressing the corresponding AtUT/UPRT1 gene from Arabidopsis thalaiana. The same results were obtained by expression of the single UT or UPRT domains from AtUT/UPTR1 in those mutants. In addition, Arabidopsis wildtype plants also show a retardation growth phenotype and a severe loss of chlorophyll after treatment with 5-FU and 5-FD whereas an Arabidopsis T-DNA insertion mutant defective in the corresponding gene (At5g40870, AtUT/UPRT1) was not impaired at all [PMID 17143579].
[pyrimidine ribonucleosides salvage I]
4. uridine + ATP => H+ + UMP + ADP (EC 2.7.1.48; URIDINEKIN-RXN)
   enzyme: uridine/cytidine kinase, encoded by AT4G26510, AT3G27440, AT1G55810, AT1G03030, AT3G27190
   enzyme: uridine kinase, encoded by AT5G40870; evidence: PMID 17143579. Note: The cDNA encoding a bifunctional enzyme expressing both uridine activity (UK) and uracil phosphoribosyltransferase activity (UPRT) has been identified in Arabidopsis thaliana. The uridine kinase activity was found in the N-terminal region whereas the uracil phosphoribosyltransferase activity was located in the C-terminal region. The molecular function of UK, i.e. catalyzing the formation of uridine 5'-monophosphate (UMP) from uridine and adenine 5'-triphosphate (ATP) and UPRT, i.e. catalyzing the formation of UMP from uracil and phosphoribosyl-alpha-1-pyrophosphate (PRPP), respectively was confirmed in mutants and double mutants of E. coli. These mutants were unable to express UK and/or UPRT activities and therefore unable to use either the uracil compound equivalent 5-fluorouracil (5-FU) or the uridine compound equivalent 5-fluorouridine (5-FD). Wildtype bacteria treated with this compounds show severely retarded growth and this phentotype could be rescued from the unimpaired mutants by transgenic expressing the corresponding AtUT/UPRT1 gene from Arabidopsis thalaiana. The same results were obtained by expression of the single UT or UPRT domains from AtUT/UPTR1 in those mutants. In addition, Arabidopsis wildtype plants also show a retardation growth phenotype and a severe loss of chlorophyll after treatment with 5-FU and 5-FD whereas an Arabidopsis T-DNA insertion mutant defective in the corresponding gene (At5g40870, AtUT/UPRT1) was not impaired at all [PMID 17143579].
   follows step 1
5. cytidine + ATP => CMP + ADP + H+ (EC 2.7.1.48, 2.7.1.213; CYTIKIN-RXN)
   enzyme: uridine/cytidine kinase, encoded by AT4G26510, AT3G27440, AT1G55810, AT1G03030, AT3G27190
   enzyme: Uridine/cytidine kinase UKL1, chloroplastic, encoded by AT5G40870; evidence: PMID 17143579. Note: The cDNA encoding a bifunctional enzyme expressing both uridine activity (UK) and uracil phosphoribosyltransferase activity (UPRT) has been identified in Arabidopsis thaliana. The uridine kinase activity was found in the N-terminal region whereas the uracil phosphoribosyltransferase activity was located in the C-terminal region. The molecular function of UK, i.e. catalyzing the formation of uridine 5'-monophosphate (UMP) from uridine and adenine 5'-triphosphate (ATP) and UPRT, i.e. catalyzing the formation of UMP from uracil and phosphoribosyl-alpha-1-pyrophosphate (PRPP), respectively was confirmed in mutants and double mutants of E. coli. These mutants were unable to express UK and/or UPRT activities and therefore unable to use either the uracil compound equivalent 5-fluorouracil (5-FU) or the uridine compound equivalent 5-fluorouridine (5-FD). Wildtype bacteria treated with this compounds show severely retarded growth and this phentotype could be rescued from the unimpaired mutants by transgenic expressing the corresponding AtUT/UPRT1 gene from Arabidopsis thalaiana. The same results were obtained by expression of the single UT or UPRT domains from AtUT/UPTR1 in those mutants. In addition, Arabidopsis wildtype plants also show a retardation growth phenotype and a severe loss of chlorophyll after treatment with 5-FU and 5-FD whereas an Arabidopsis T-DNA insertion mutant defective in the corresponding gene (At5g40870, AtUT/UPRT1) was not impaired at all [PMID 17143579].
[UTP and CTP de novo biosynthesis]
6. ATP + UMP => ADP + UDP (EC 2.7.4.22, 2.7.4.14; RXN-12002)
   enzyme: UMP kinase, encoded by AT5G26667; inhibited by P1,P5-bis(5'-adenosyl) pentaphosphate (competitive); evidence: PMID 9576794, 9784243. Note: The cDNA encoding a UMP/CMP kinase catalyzing the phosphorylation of uridine-5'-monophosphate (UMP) to form uridine-5'-diphosphate (UDP) was isolated from Arabidopsis thaliana. The enzyme expressed a comparable activity towards cytidine-5'-monophosphate (CMP) to form the corresponding diphosphate (CDP) and was therefore named UMP/CMP kinase. The data obtained fit a random Bi-Bi reaction mechanism. The molecular function was confirmed twofold, first by functional complementation of a UMP/CMP kinase deficient yeast mutant and second by characterization of the recombinant protein expressed in and purified from E. coli [PMID 9576794]. Site-directed mutagenesis demonstrated the importance of the characteristic glycine-rich sequence GGPG(S/A)GK for ATP binding and enzyme catalysis [PMID 9784243].
   enzyme: UMP kinase, encoded by AT3G60180, AT3G18680, AT4G25280, AT3G10030, AT3G60961
7. ATP + UDP => ADP + UTP (EC 2.7.4.6; UDPKIN-RXN)
   enzyme: UDP kinase, encoded by AT4G09320.1
   enzyme: nucleoside-diphosphate kinase, encoded by AT5G63310; evidence: PMID 15465053, 15561724, 12506203, 15927941. Note: The cDNA encoding nucleoside diphosphate kinase 2 (AtNDK-2) was identified from Arabidopsis thaliana and recombinant expressed in E. coli. The molecular function of catalyzing the exchange transfer of a γ-phosphoryl group from a nucleoside triphosphate to a nucleoside diphosphate was confirmed with purified recombinant protein and the structure and mode of action demonstrated in the crystallized protein [PMID 15465053]. AtNDK-2 has been shown to be involved in the phytochrome mediated growth and developmental processes by interacting with the C-terminal domain of phytochrome A (PhyA) [PMID 15561724]. In addition AtNDK-2 takes part in cellular redox regulation by interacting with activated mitogen-activated protein kinases (MAPKs) conferring tolerance to environmental stresses such as reactive oxygen species (ROS) accumulation [PMID 12506203]. Furthermore, AtNDK-2 has been reported to be involved in auxin-regulated processes, particularly through the mediation of polar auxin transport [PMID 15927941].
8. ATP + UTP + L-glutamine + H2O => 2 H+ + ADP + phosphate + CTP + L-glutamate (EC 6.3.4.2; CTPSYN-RXN)
   enzyme: CTP synthase (glutamine hydrolyzing), encoded by AT3G12670, AT1G30820, AT4G02120, AT2G34890, AT4G20320
[CMP phosphorylation]
9. ATP + CMP <=> ADP + CDP (EC 2.7.4.14, 2.7.4.25; RXN-11832)
   enzyme: cytidylate kinase, encoded by AT5G26667; evidence: PMID 9576794, 9784243. Note: The cDNA encoding a UMP/CMP kinase catalyzing the phosphorylation of uridine-5'-monophosphate (UMP) to form uridine-5'-diphosphate (UDP) was isolated from Arabidopsis thaliana. The enzyme expressed a comparable activity towards cytidine-5'-monophosphate (CMP) to form the corresponding diphosphate (CDP) and was therefore named UMP/CMP kinase. The data obtained fit a random Bi-Bi reaction mechanism. The molecular function was confirmed twofold, first by functional complementation of a UMP/CMP kinase deficient yeast mutant and second by characterization of the recombinant protein expressed in and purified from E. coli [PMID 9576794]. Site-directed mutagenesis demonstrated the importance of the characteristic glycine-rich sequence GGPG(S/A)GK for ATP binding and enzyme catalysis [PMID 9784243].
   enzyme: UMP/CMP kinase, encoded by AT3G60180, AT4G25280, AT3G60961
10. ATP + CDP => ADP + CTP (EC 2.7.4.6; CDPKIN-RXN)
   enzyme: CDP kinase, encoded by AT4G09320.1
   enzyme: nucleoside-diphosphate kinase, encoded by AT5G63310; evidence: PMID 15465053, 15561724, 12506203, 15927941. Note: The cDNA encoding nucleoside diphosphate kinase 2 (AtNDK-2) was identified from Arabidopsis thaliana and recombinant expressed in E. coli. The molecular function of catalyzing the exchange transfer of a γ-phosphoryl group from a nucleoside triphosphate to a nucleoside diphosphate was confirmed with purified recombinant protein and the structure and mode of action demonstrated in the crystallized protein [PMID 15465053]. AtNDK-2 has been shown to be involved in the phytochrome mediated growth and developmental processes by interacting with the C-terminal domain of phytochrome A (PhyA) [PMID 15561724]. In addition AtNDK-2 takes part in cellular redox regulation by interacting with activated mitogen-activated protein kinases (MAPKs) conferring tolerance to environmental stresses such as reactive oxygen species (ROS) accumulation [PMID 12506203]. Furthermore, AtNDK-2 has been reported to be involved in auxin-regulated processes, particularly through the mediation of polar auxin transport [PMID 15927941].

Genes (38): AT4G29610, AT4G29620, CDA1, AT4G29570, AT4G29600, AT4G29640, AT4G29580, AT4G29630, AT4G29650, URH2, URH1, UPP, UKL4, UKL5, UK/UPRT1, UKL3, AT1G03030, UKL2, PYR6, AT3G60180, AT3G18680, AT4G25280, AT3G10030, AT3G60961, NDPK1, NDPK2, emb2742, AT1G30820, AT4G02120, AT2G34890, AT4G20320, AT2G01460, AT1G73980, AT1G26190, AT4G23900, AT1G17410, AT4G23895, NDPK3

Identifier: PWY-7196
Pathway class: Pyrimidine Nucleotide Salvage
Sub-pathways: CMP phosphorylation; UTP and CTP de novo biosynthesis; pyrimidine nucleobases salvage I; pyrimidine ribonucleosides salvage I; pyrimidine ribonucleosides salvage II
Linked pathways: cytidine -> transport
